Reaction: PMF (MNXM01) [side 1] + uridine (MNXM1103104) [side 1] = PMF (MNXM01) [side 2] + uridine (MNXM1103104) [side 2]
Mass and charge balanced. Transport between compartments.
Compounds:
- PMF (MNXM01; mnx:PMF), H, charge 1, SMILES [H+]
- uridine (MNXM1103104; chebi:16704), C9H12N2O6, charge 0, SMILES O=C1C=CN([C@@H]2O[C@H](CO)[C@@H](O)[C@H]2O)C(=O)N1

The same reaction in each source database:
- BiGG: H+ [cytosol] + Uridine [cytosol] = H+ [extracellular] + Uridine [extracellular]
- BiGG: H+ [cytosol] + Uridine [cytosol] = H+ [periplasm] + Uridine [periplasm]
- MetaCyc: H+ [outside] + uridine [outside] => H+ [inside] + uridine [inside]
- Rhea: uridine(in) + H(+)(in) = uridine(out) + H(+)(out)
- ModelSEED: H+ [outside] + Uridine [outside] = H+ [inside] + Uridine [inside]
- VMH: h [extracellular] + Uridine [extracellular] => h [cytosol] + Uridine [cytosol]
- VMH: h [periplasm] + Uridine [periplasm] => h [cytosol] + Uridine [cytosol]

Names: Uridine transport in via proton symport; Uridine transport in via proton symport (periplasm); uridine:proton symport; Uridine permease; FUI1_1; TRANS-RXN-108I.cp; Uridine ion-coupled transport; uridine transport in via proton symport; uridine transport in via proton symport, reversible; uridinetransportinviaprotonsymport

Source identifiers: BiGG URIt2, BiGG URIt2pp, MetaCyc TRANS-RXN-108I, Rhea 29951, ModelSEED rxn05199, ModelSEED rxn09371, VMH URIt2, VMH URIt2pp, VMH URIt2r, VMH URIt2rpp
MetaNetX MNXR188992
